Relations of Homo sapiens IDNK in Comparative Toxicogenomics Database, through Pathway Commons
This database curates links between chemicals and genes. Its gene-to-gene pairs are inferred by rule, often only because both genes are linked to the same chemical, so the cited papers may not show a direct effect.

IDNK has its expression controlled by TGFB1 [PMID 30165855].
IDNK has its state changed by ABCC1 [PMID 12018890, 23052202, 26598702]; AQP9 [PMID 15336539, 16968895, 19100828, 23563754, 25953102, 26598702]; CSF3 [PMID 22940758, 26598702]; SLC2A1 [PMID 17064664, 26598702].
IDNK is affected by 17beta-estradiol [PMID 30165855]; Arsenic [PMID 32525701]; Arsenic Trioxide [PMID 26598702]; O-methyleugenol [PMID 32234424]; aflatoxin B1 [PMID 20106945, 22100608]; avobenzone [PMID 31016361]; belinostat [PMID 27188386]; benzo[a]pyrene [PMID 27901495, 32234424]; bisphenol A [PMID 30816183, 32528016, 34947998, 36232920]; copper(II) sulfate [PMID 19549813]; cyclosporin A [PMID 20106945, 25562108]; decabromodiphenyl ether [PMID 24834073]; diuron [PMID 35967413]; methylmercury chloride [PMID 28001369]; ozone [PMID 35430440]; paracetamol [PMID 22230336]; silicon dioxide [PMID 25895662]; sunitinib [PMID 31533062]; tunicamycin [PMID 29453283]; valproic acid [PMID 23179753, 28001369, 29154799, 29501571].